Increase, Cell cycle arrest
Key event 2432, AOP-Wiki

Level of organisation: Cellular
Upstream events: Increase, DNA damage
Downstream events: Increase, Telomere attrition

Part of:
- Binding and activation of AhR lead to cardiovascular aging (AOP 645, as key event)